LPAR3: innate immunity interactions
Curated in InnateDB. Organism: Homo sapiens.

- EGR1 interacts with LPAR3 (physical association; LPAR3 dna). chromatin immunoprecipitation assay, prostate cancer cell line, PMID 19032775